Pathway: lactose degradation
Organism: Staphylococcus aureus (strain NCTC 8325 / PS 47)

Class: Carbohydrate metabolism

Sub-pathway: D-galactose 6-phosphate and beta-D-glucose from lactose 6-phosphate
Step 1 of 1: 6-phospho-beta-galactosidase, gene lacG (SAOUHSC_02449), UniProt Q2G2D5, EC 3.2.1.85
  a 6-phospho-beta-D-galactoside + H2O = D-galactose 6-phosphate + an alcohol [RHEA:24568]
  Evidence for the pathway: by sequence model
